OPC6-CoA (cpd15047) in ModelSEED biochemistry

formula C37H56N7O18P3S, charge -4, mass 1012.0; SMILES CC/C=C\C[C@@H]1C(=O)CC[C@@H]1CCCCCC(=O)SCCNC(=O)CCNC(=O)[C@H](O)C(C)(C)COP(=O)([O-])OP(=O)([O-])OC[C@H]1O[C@@H](n2cnc3c(N)ncnc32)[C@H](O)[C@@H]1OP(=O)([O-])[O-]; InChIKey VWFUYQVGVAEVNH-WZGLBKMISA-J

Synonyms: 3-oxo-2-(cis-2'-pentenyl)-cyclopentane-1-hexanoyl-CoA; 6-{(1S,2S)-3-oxo-2-[(2Z)-pent-2-en-1-yl]cyclopentyl}hexanoyl-CoA; OPC-6-CoA

KEGG C16331; MetaCyc CPD-11521; ChEBI 138431

Formed in:
- FADH2 + trans-2-Enoyl-OPC6-CoA => FAD + OPC6-CoA (rxn07682, EC 1.3.3.6)
- CoA + OPC8-3-ketoacyl-CoA <=> Acetyl-CoA + OPC6-CoA (rxn21062, EC 2.3.1.16)
- FADH2 + OPC6-trans-2-enoyl-CoA => FAD + OPC6-CoA (rxn31879, EC 1.3.3.6)
- OPC6-CoA [inside] <=> OPC6-CoA [outside] (rxn31967)
- ATP + CoA + OPC-6 <=> PPi + AMP + OPC6-CoA (rxn53796)
Consumed in:
- Acetyl-CoA + OPC6-CoA <=> CoA + 3-Oxo-OPC8-CoA (rxn07681, EC 2.3.1.16)
- O2 + OPC6-CoA => H2O2 + OPC6-trans-2-enoyl-CoA (rxn21069, EC 1.3.3.6)